MNXR132461: reaction in the MetaNetX namespace

Reaction: Chromatin + Progesterone-receptor + Receptor Binding Factor 1 = Receptor-ligand complex
Not balanced or not checked.

The same reaction in each source database:
- SABIO-RK 13919: Chromatin + Receptor Binding Factor 1 + Progesterone Receptor = Receptor-ligand complex
